# kidney cancer

Organism: Homo sapiens
Source: PhosphoSitePlus disease-associated sites

Proteins with increased modification (2):
- AKT1 (AKT serine/threonine kinase 1): S473-p increased; S473-p increased (renal cell carcinoma); PMID 12649200, 19118035
- MET (MET proto-oncogene, receptor tyrosine kinase): Y1349-p increased; PMID 16914575

Proteins with changes both ways (1):
- CDKN1B (cyclin dependent kinase inhibitor 1B): T157-p increased (renal cell carcinoma); T198-p decreased (renal cell carcinoma); PMID 19118035

Proteins with other changes (2):
- CTTN (cortactin): Y421-p  (correlated with sarcomatoid renal cell carcinoma); PMID 21696810
- MDM2 (MDM2 proto-oncogene): S166-p increased; translocation (nuclear localization); PMID 19920202
